Caption: By using the metal–ligand synergistic enhancement (MLSE) strategy, a novel TDO metal-based TDO inhibitor In-Ru was successfully developed. In-Ru reverses the immunosuppressive microenvironment through the inhibition of the TDO-KYN-AhR pathway, at the same time can induce cell necroptosis and enhances the efficacy of immunogenic cell death, and consequently activates relevant immune cells to augment the anti-tumor immune response
Paper: Novel tryptophan 2,3-dioxygenase-targeted ruthenium(ii)-indole complex activates immunotherapy in vitro and in vivo†. Zheng-Qi Shen, et al. Chem Sci. 2025 Jul 30;16(34). PMC12308519, F1
Pathway figure: Novel tryptophan 2,3-dioxygenase-targeted ruthenium(ii)-indole complex activates immunotherapy in vitro and in vivo†
